Pathway: coenzyme A biosynthesis
Organism: Moorella thermoacetica (strain ATCC 39073 / JCM 9320)

Class: Cofactor biosynthesis

Sub-pathway: CoA from (R)-pantothenate
Step 1 of 5: Type III pantothenate kinase, gene coaX (Moth_0146), UniProt Q2RM55, EC 2.7.1.33
  (R)-pantothenate + ATP = (R)-4'-phosphopantothenate + ADP + H(+) [RHEA:16373]
  Cofactors: NH4(+), K(+)
  Location: Cytoplasm
  Function: Catalyzes the phosphorylation of pantothenate (Pan), the first step in CoA biosynthesis.
  Evidence for the pathway: by sequence model
Step 4 of 5: Phosphopantetheine adenylyltransferase, gene coaD (Moth_1871), UniProt Q2RHB8, EC 2.7.7.3
  (R)-4'-phosphopantetheine + ATP + H(+) = 3'-dephospho-CoA + diphosphate [RHEA:19801]
  Cofactors: Mg(2+)
  Location: Cytoplasm
  Evidence for the pathway: by sequence model
Step 5 of 5: Dephospho-CoA kinase, gene coaE (Moth_1838), UniProt Q2RHF1, EC 2.7.1.24
  3'-dephospho-CoA + ATP = ADP + CoA + H(+) [RHEA:18245]
  Location: Cytoplasm
  Function: Catalyzes the phosphorylation of the 3'-hydroxyl group of dephosphocoenzyme A to form coenzyme A.
  Evidence for the pathway: by sequence model
